Protein: PRKAA1 (protein kinase AMP-activated catalytic subunit alpha 1)
Species: Homo sapiens
Database: PhosphoSitePlus regulatory sites
Protein type: Autophagy; EC 2.7.11.1; EC 2.7.11.26; EC 2.7.11.27; EC 2.7.11.31; KINASE; Kinase, protein; Protein kinase, CAMK; Protein kinase, Ser/Thr (non-receptor)
UniProt: Q13131

Modified sites with a known effect (11):
- K71 ubiquitylation: RSLDVVGkIRREIQN | domain Pkinase | function: enzymatic activity, inhibited | PMID 31996460
- K118 sumoylation: ELFDYICkNGRLDEK | domain Pkinase | function: protein stabilization | PMID 34971706
- S172 phosphorylation: KIADFGLsNMMSDGE | domain Pkinase | function: activity, induced; enzymatic activity, induced | process: carcinogenesis, inhibited; apoptosis, induced; apoptosis, inhibited; signaling pathway regulation | PMID 31679687; 33400734; 34418433; 35154579
- T183 phosphorylation: SDGEFLRtSCGSPNY | domain Pkinase | function: molecular association, regulation; intracellular localization; phosphorylation; enzymatic activity, induced | process: cell differentiation, inhibited; cell cycle regulation; carcinogenesis, induced; cell growth, inhibited; apoptosis, induced; transcription, induced; signaling pathway regulation; autophagy, induced; cell growth, induced; apoptosis, inhibited | protein binding: EGLN1 (induced) | PMID 12391032; 14511394; 14614828; 14985505; 15980064; 17082196; 19110428; 19414597; 19884317; 21918180; 22039048; 26771234; 27864418; 28778925; 30022161; 30309849; 30413706; 34807950; 35413286; 35670018; 37661833
- K285 ubiquitylation: WFKQDLPkYLFPEDP | function: enzymatic activity, inhibited | PMID 31996460
- K396 ubiquitylation: LDELNPQkSKHQGVR | function: enzymatic activity, inhibited | PMID 31996460
- S467 phosphorylation: LQLYQVDsRTYLLDF | domain AdenylateSensor | function: enzymatic activity, inhibited; phosphorylation | process: carcinogenesis, induced; cell motility, induced; cell growth, induced | note: inhibits phosphorylation at T172 | PMID 31358902
- K485 ubiquitylation: DDEITEAkSGTATPQ | domain AdenylateSensor | function: enzymatic activity, inhibited | PMID 31996460
- T490 phosphorylation: EAKSGTAtPQRSGSV | domain AdenylateSensor | function: protein conformation; phosphorylation | process: transcription, induced; autophagy, inhibited; translation, induced | note: induces phosphorylation of T482 and S486 and inhibits phosphorylation at T172 and of ACC and Raptor | PMID 23623684
- S494 phosphorylation: GTATPQRsGSVSNYR | domain AdenylateSensor | function: phosphorylation | note: enhances T479 phosphorylation and T172 dephosphorylation | PMID 23623684
- S496 phosphorylation: ATPQRSGsVSNYRSC | domain AdenylateSensor | function: enzymatic activity, inhibited | PMID 27784766
